Chemotherapeutic agents in CRC
The p38 MAPK Signaling Activation in Colorectal Cancer upon Therapeutic Treatments. Angelina Pranteda, et al. Int J Mol Sci. 2020 Apr;21(8):2773. PMC7215415, F1

Chemotherapeutic agents in CRC. (A) 5-FU activates p38α and β isoforms leading to cell death, and the p38δ MAPK isoform, though MKK3 activation, leading to cell survival. Depletion of p38δ MAPK by RNA interference (siRNA) exerts antitumor effects. (B) Oxaliplatin induces apoptosis in CRC through p38 MAPK signaling pathway activation. The hyperactivation of p38 MAPK signaling supports oxaliplatin-resistance in CRC. Pharmacological p38 MAPK inhibition (SB 202190) re-sensitizes CRC cells to drug response. (C) Irinotecan (CPT-11) induces p38 MAPK activation dose dependently exerting different therapeutic outcomes in CRC: high dosage CPT-11 induces acute and short-lasting p38 MAPK activation leading to apoptosis; low dosage CPT-11 activates p38 MAPK in a delayed but sustained manner promoting cell-survival. Up arrows show levels of p38 activation via phosphorylation; down arrows show workflow of cell signaling; T bars represent inhibitory actions via siRNAs or chemicals.
